Pathway figure: Pathologic role of TCR, BCR and TH17-induced MALT-1 in demyelination and the inhibition of this signaling pathway by A20
Paper: The role of the ubiquitin-editing enzyme A20 in diseases of the central nervous system and other pathological processes. Asghar Abbasi, et al. Front Mol Neurosci. 2015;8:21. PMC4466442, Figure 2
Automatic matches of the figure's words to Homo sapiens gene names (unchecked): BCR, BCL10, RELB, MALT1, CYLD

Caption: The pathologic role of TCR, BCR and TH17-induced MALT-1 in demyelination and the inhibition of this signaling pathway by A20. As depicted in Figure , downstream of CBM, IKK complex is activated by MALT-1 that in turn, plays an essential role in the development of EAE-mediated Demyelination. MALT1, in other hand, cleaves the NF-κB inhibitory proteins A20 and CYLD as well as the NF-κB subunit RelB in antigen receptor-stimulated T cells and during EAE, suggesting a contribution of MALT1 proteolytic activity in T cell activation and EAE development. A20, negatively regulates TCR and BCR signaling to NF-κB by cleaving MALT-1 ubiquitin chains and therefore contributes to balance TCR/BCR-induced IKK/NF-KB signaling. Activated A20 might play an important role in protecting neural cells against autoimmune mediated demyelination.
